Relations of Homo sapiens TCEA2 in Comparative Toxicogenomics Database, through Pathway Commons
Gene-to-gene relations here were derived automatically, often by joining two papers through a shared chemical. They need not mean that one gene acts on the other.

TCEA2 has its expression controlled by INS [PMID 28628672]; NOG [PMID 27188386].
TCEA2 is affected by 17beta-estradiol [PMID 18692832]; 2,2',4,4',5,5'-hexachlorobiphenyl [PMID 20638727]; 2-methylcholine [PMID 21179406]; 3-isobutyl-1-methyl-7H-xanthine [PMID 28628672]; 5-aza-2'-deoxycytidine [PMID 17330099, 23300844]; Arsenic [PMID 25304211]; CH-223191 [PMID 29704546]; Copper [PMID 24690739]; Selenium [PMID 19244175]; Vincristine [PMID 23649840]; Vitamin E [PMID 19244175]; acrylamide [PMID 32763439]; aristolochic acid A [PMID 33212167]; benzo[a]pyrene [PMID 27901495]; bisphenol A [PMID 28628672, 31601247]; butanal [PMID 26079696]; calcitriol [PMID 16002434]; cisplatin [PMID 23300844, 27392435]; copper(II) sulfate [PMID 18579281, 19549813]; cyclosporin A [PMID 25562108]; dexamethasone [PMID 28628672]; disulfiram [PMID 24690739]; dorsomorphin [PMID 27188386]; doxorubicin [PMID 29803840]; indometacin [PMID 28628672].
TCEA2 is affected by isobutanol [PMID 29432896]; methotrexate [PMID 24449571]; methylarsonous acid [PMID 23487506]; methylmercury chloride [PMID 28001369]; nickel atom [PMID 25583101]; obeticholic acid [PMID 27939613]; paracetamol [PMID 22230336]; phenylmercury acetate [PMID 26272509, 27188386]; quercitrin [PMID 25193878]; silicon dioxide [PMID 25895662]; sunitinib [PMID 31533062]; valproic acid [PMID 23179753, 27188386]; vorinostat [PMID 17330099].